A mathematical model

Component membrane
  values: V = -84.624 millivolt, R = 8314 joule per kilomole kelvin, T = 310 kelvin, F = 96500 coulomb per mole, Cm = 1 microF, I_st = -100 microA per microF, stim_period = 1000 millisecond, stim_duration = 1 millisecond, stim_amplitude = -100 microA per microF
  d(V)/dtime = (-1 / Cm) * (i_Na + i_Ca_L + i_Ca_T + i_Kr + i_Ks + i_K1 + i_Kp + i_NaCa + i_K_ATP + i_p_Ca + i_Na_b + i_Ca_b + i_NaK + i_ns_Ca + I_st)
Component fast_sodium_current
  values: g_Na = 16 milliS per microF
  i_Na = g_Na * m^3 * h * j * (V - E_Na)
  E_Na = R * T / F * ln(Nao / Nai)
Component fast_sodium_current_m_gate
  alpha_m = 0.32 * (V + 47.13) / (1 - exp((-0.1) * (V + 47.13)))
  beta_m = 0.08 * exp((-V) / 11)
  d(m)/dtime = alpha_m * (1 - m) - beta_m * m
Component fast_sodium_current_h_gate
  alpha_h = {0.135 * exp((80 + V) / (-6.8)) if V < -40; otherwise 0}
  beta_h = {3.56 * exp(0.079 * V) + 310000 * exp(0.35 * V) if V < -40; otherwise 1 / (0.13 * (1 + exp((V + 10.66) / (-11.1))))}
  d(h)/dtime = alpha_h * (1 - h) - beta_h * h
Component fast_sodium_current_j_gate
  alpha_j = {((-127140) * exp(0.2444 * V) - 3.474e-05 * exp((-0.04391) * V)) * (V + 37.78) / (1 + exp(0.311 * (V + 79.23))) if V < -40; otherwise 0}
  beta_j = {0.1212 * exp((-0.01052) * V) / (1 + exp((-0.1378) * (V + 40.14))) if V < -40; otherwise 0.3 * exp((-2.535e-07) * V) / (1 + exp((-0.1) * (V + 32)))}
  d(j)/dtime = alpha_j * (1 - j) - beta_j * j
Component L_type_Ca_channel
  values: gamma_Nai = 0.75, gamma_Nao = 0.75, gamma_Ki = 0.75, gamma_Ko = 0.75, P_Ca = 0.00054 cm per second, P_Na = 6.75e-07 cm per second, P_K = 1.93e-07 cm per second, gamma_Cai = 1, gamma_Cao = 0.34
  i_CaCa = d * f * f_Ca * I_CaCa
  i_CaNa = d * f * f_Ca * I_CaNa
  i_CaK = d * f * f_Ca * I_CaK
  I_CaCa = P_Ca * 2^2 * V * F^2 / (R * T) * (gamma_Cai * Cai * exp(2 * V * F / (R * T)) - gamma_Cao * Cao) / (exp(2 * V * F / (R * T)) - 1)
  I_CaNa = P_Na * 1^2 * V * F^2 / (R * T) * (gamma_Nai * Nai * exp(1 * V * F / (R * T)) - gamma_Nao * Nao) / (exp(1 * V * F / (R * T)) - 1)
  I_CaK = P_K * 1^2 * V * F^2 / (R * T) * (gamma_Ki * Ki * exp(1 * V * F / (R * T)) - gamma_Ko * Ko) / (exp(1 * V * F / (R * T)) - 1)
  i_Ca_L = i_CaCa + i_CaK + i_CaNa
Component L_type_Ca_channel_d_gate
  alpha_d = d_infinity / tau_d
  d_infinity = 1 / (1 + exp(-(V + 10) / 6.24))
  tau_d = d_infinity * (1 - exp(-(V + 10) / 6.24)) / (0.035 * (V + 10))
  beta_d = (1 - d_infinity) / tau_d
  d(d)/dtime = alpha_d * (1 - d) - beta_d * d
Component L_type_Ca_channel_f_gate
  alpha_f = f_infinity / tau_f
  f_infinity = 1 / (1 + exp((V + 35.06) / 8.6)) + 0.6 / (1 + exp((50 - V) / 20))
  tau_f = 1 / (0.0197 * exp(-(0.0337 * (V + 10))^2) + 0.02)
  beta_f = (1 - f_infinity) / tau_f
  d(f)/dtime = alpha_f * (1 - f) - beta_f * f
Component L_type_Ca_channel_f_Ca_gate
  values: Km_Ca = 0.6 micromolar
  f_Ca = 1 / (1 + (Cai / Km_Ca)^2)
Component T_type_Ca_channel
  values: g_Ca_T = 0.05 milliS per microF
  i_Ca_T = g_Ca_T * b^2 * g * (V - E_Ca)
  E_Ca = R * T / (2 * F) * ln(Cao / Cai)
Component T_type_Ca_channel_b_gate
  d(b)/dtime = (b_infinity - b) / tau_b
  b_infinity = 1 / (1 + exp(-(V + 14) / 10.8))
  tau_b = (3.7 + 6.1) / (1 + exp((25 + V) / 4.5))
Component T_type_Ca_channel_g_gate
  d(g)/dtime = (g_infinity - g) / tau_g
  g_infinity = 1 / (1 + exp((V + 60) / 5.6))
  tau_g = {12 if V > 0; otherwise (-0.875) * V + 12}
Component rapid_time_dependent_potassium_current
  g_Kr = 0.02614 * sqrt(Ko / 5.4)
  E_Kr = R * T / F * ln(Ko / Ki)
  i_Kr = g_Kr * Xr * Rr * (V - E_Kr)
Component rapid_time_dependent_potassium_current_Xr_gate
  d(Xr)/dtime = (Xr_infinity - Xr) / tau_Xr
  Xr_infinity = 1 / (1 + exp(-(V + 21.5) / 7.5))
  tau_Xr = 1 / (0.00138 * (V + 14.2) / (1 - exp((-0.123) * (V + 14.2))) + 0.00061 * (V + 38.9) / (exp(0.145 * (V + 38.9)) - 1))
Component rapid_time_dependent_potassium_current_Rr_gate
  Rr = 1 / (1 + exp((V + 9) / 22.4))
Component slow_time_dependent_potassium_current
  values: P_NaK = 0.01833
  g_Ks = (0.057 + 0.19) / (1 + exp((-7.2 + P_Ca) / 0.6))
  E_Ks = R * T / F * ln((Ko + P_NaK * Nao) / (Ki + P_NaK * Nai))
  P_Ca = -log10(Cai) + 3
  i_Ks = g_Ks * Xs^2 * (V - E_Ks)
Component slow_time_dependent_potassium_current_Xs_gate
  d(Xs)/dtime = (Xs_infinity - Xs) / tau_Xs
  Xs_infinity = 1 / (1 + exp((-(V + -1.5)) / 16.7))
  tau_Xs = 1 / (7.19e-05 * (V + 30) / (1 - exp((-0.148) * (V + 30))) + 0.000131 * (V + 30) / (exp(0.0687 * (V + 30)) - 1))
Component time_independent_potassium_current
  g_K1 = 0.75 * sqrt(Ko / 5.4)
  E_K1 = R * T / F * ln(Ko / Ki)
  i_K1 = g_K1 * K1_infinity * (V - E_K1)
Component time_independent_potassium_current_K1_gate
  alpha_K1 = 1.02 / (1 + exp(0.2385 * (V - E_K1 - 59.215)))
  beta_K1 = (0.49124 * exp(0.08032 * (V + 5.476 - E_K1)) + exp(0.06175 * (V - (E_K1 + 594.31)))) / (1 + exp((-0.5143) * (V - (E_K1 + 4.753))))
  K1_infinity = alpha_K1 / (alpha_K1 + beta_K1)
Component plateau_potassium_current
  values: g_Kp = 0.0183 milliS per microF
  E_Kp = E_K1
  Kp = 1 / (1 + exp((7.488 - V) / 5.98))
  i_Kp = g_Kp * Kp * (V - E_Kp)
Component sarcolemmal_calcium_pump
  values: K_mpCa = 0.5 micromolar, I_pCa = 1.15 microA per microF
  i_p_Ca = I_pCa * Cai / (K_mpCa + Cai)
Component sodium_background_current
  values: g_Nab = 0.00141 milliS per microF
  E_NaN = E_Na
  i_Na_b = g_Nab * (V - E_NaN)
Component calcium_background_current
  values: g_Cab = 0.003016 milliS per microF
  E_CaN = R * T / (2 * F) * ln(Cao / Cai)
  i_Ca_b = g_Cab * (V - E_CaN)
Component sodium_potassium_pump
  values: K_mNai = 10 millimolar, K_mKo = 1.5 millimolar
  f_NaK = 1 / (1 + 0.1245 * exp((-0.1) * V * F / (R * T)) + 0.0365 * sigma * exp(-V * F / (R * T)))
  sigma = 1 / 7 * (exp(Nao / 67.3) - 1)
  i_NaK = I_NaK * f_NaK * 1 / (1 + (K_mNai / Nai)^1.5) * Ko / (Ko + K_mKo)
Component non_specific_calcium_activated_current
  values: P_ns_Ca = 1.75e-07 cm per second, K_m_ns_Ca = 1.2 micromolar
  i_ns_Na = I_ns_Na * 1 / (1 + (K_m_ns_Ca / Cai)^3)
  i_ns_K = I_ns_K * 1 / (1 + (K_m_ns_Ca / Cai)^3)
  i_ns_Ca = i_ns_Na + i_ns_K
  I_ns_Na = P_ns_Ca * 1^2 * V * F^2 / (R * T) * (gamma_Nai * Nai * exp(1 * V * F / (R * T)) - gamma_Nao * Nao) / (exp(1 * V * F / (R * T)) - 1)
  I_ns_K = P_ns_Ca * 1^2 * V * F^2 / (R * T) * (gamma_Ki * Ki * exp(1 * V * F / (R * T)) - gamma_Ko * Ko) / (exp(1 * V * F / (R * T)) - 1)
Component ATP_dependent_potassium_current
  values: Ko_normal = 4 millimolar, K_05 = 0.25 micromolar, ATP_i = 3 millimolar, n = 0.24, H = 2, Nichols_area = 0.005 cm2
  i_K_ATP = g_K_ATP * (V - E_K)
  g_K_ATP = G_K_ATP * P_ATP * (Ko / Ko_normal)^n
  E_K = R * T / F * ln(Ko / Ki)
  G_K_ATP = 0.000195 / Nichols_area
  P_ATP = 1 / (1 + (ATP_i / K_05)^H)
Component Na_Ca_exchanger
  values: K_NaCa = 2000 microA per microF, K_mNa = 87.5 millimolar, K_mCa = 1.38 millimolar, K_sat = 0.1, eta = 0.35
  i_NaCa = K_NaCa * 1 / (K_mNa^3 + Nao^3) * 1 / (K_mCa + Cao) * 1 / (1 + K_sat * exp((eta - 1) * V * F / (R * T))) * (exp(eta * V * F / (R * T)) * Nai^3 * Cao - exp((eta - 1) * V * F / (R * T)) * Nao^3 * Cai)
Component calcium_buffers_in_the_myoplasm
  values: Cai = 0.12 micromolar, K_mTRPN = 0.5 micromolar, K_mCMDN = 2.38 micromolar, TRPN_max = 70 micromolar, CMDN_max = 50 micromolar
  TRPN_buff = TRPN_max * Cai / (Cai + K_mTRPN)
  CMDN_buff = CMDN_max * Cai / (Cai + K_mCMDN)
  Ca_JSR_new = (sqrt(b1^2 + 4 * c1) - b1) / 2
  delta_Ca_JSR = Ca_JSR_old - Ca_JSR_new
  delta_Cai = Cai_old - Cai
  b1 = K_mCSQN - (CSQN_max + CSQN_buff + delta_Ca_JSR + Ca_JSR_old)
  c1 = K_mCSQN * (CSQN_buff + delta_Ca_JSR + Ca_JSR_old)
  Cai = 2 / 3 * sqrt(b^2 - 3 * c) * cos(arccos((9 * b * c - (2 * b^3 + 27 * d)) / (2 * (b^2 - 3 * c)^(3 / 2))) / 3) - b / 3
  b = CMDN_max + TRPN_max + K_mTRPN + K_mCMDN - Ca_total
  c = K_mCMDN * K_mTRPN + TRPN_max * K_mCMDN + CMDN_max * K_mTRPN - Ca_total * (K_mTRPN + K_mCMDN)
  d = (-K_mTRPN * K_mCMDN) * Ca_total
  Ca_total = TRPN_buff + CMDN_buff + delta_Cai + Cai_old
Component calcium_fluxes_in_the_SR
  values: CSQN_max = 10 millimolar, K_mCSQN = 0.8 millimolar, tau_on = 2 millisecond, tau_off = 2 millisecond, tau_tr = 180 millisecond, t = 0 millisecond, K_mrel = 0.8 micromolar, delta_Ca_ith = 0.18 micromolar, CSQN_th = 0.7 millimolar, K_mup = 0.92 micromolar, I_up = 0.005 millimolar per millisecond, Ca_NSR_max = 0.15 millimolar
  i_rel = G_rel * (Ca_JSR_new - Cai)
  G_rel = {G_rel_max * (delta_Ca_i2 - delta_Ca_ith) / (K_mrel + delta_Ca_i2 - delta_Ca_ith) * (1 - exp(-t / tau_on)) * exp(-t / tau_off) if calcium_overload = 0; otherwise G_rel_max * (1 - exp(-t / tau_on)) * exp(-t / tau_off)}
  G_rel_max = {{0 if delta_Ca_i2 < delta_Ca_ith; otherwise 60} if calcium_overload = 0; otherwise {0 if CSQN_buff < CSQN_th; otherwise 4}}
  CSQN_buff = CSQN_max * Ca_JSR_new / (Ca_JSR_new + K_mCSQN)
  i_up = I_up * Cai / (Cai + K_mup)
  i_leak = K_leak * Ca_NSR
  K_leak = I_up / Ca_NSR_max
  i_tr = (Ca_NSR - Ca_JSR_new) / tau_tr
Component ionic_concentrations
  values: Nai = 10 millimolar, Nao = 140 millimolar, Cao = 1.8 millimolar, Ki = 145 millimolar, Ko = 5.4 millimolar, Ca_NSR = 15 millimolar, A_cap = 0.000153 mm2
  d(Nai)/dtime = (-(i_Na + i_CaNa + i_Na_b + i_ns_Na + i_NaCa * 3 + i_NaK * 3)) * A_cap / (V_myo * F)
  d(Ki)/dtime = (-(i_CaK + i_Kr + i_Ks + i_K1 + i_Kp + i_K_ATP + i_ns_K + -i_NaK * 2)) * A_cap / (V_myo * F)
  d(Ko)/dtime = (i_CaK + i_Kr + i_Ks + i_K1 + i_Kp + i_K_ATP + i_ns_K + -i_NaK * 2) * A_cap / (V_cleft * F)
  d(Ca_NSR)/dtime = -(i_leak + i_tr - i_up)
  d(Ca_foot)/dtime = (-i_CaCa) * A_cap / (2 * V_myo * F) * R_A_V

This is Electrophysiologic effects of acute myocardial ischemia: a theoretical study of altered cell excitability and action potential duration (CellML model, repository Chaste/cellml).

Publication: PMID 9349389

This is the original unchecked version of the model imported from the previous CellML model repository, 24-Jan-2006.
ABSTRACT: OBJECTIVE: To study the ionic mechanisms of electrophysiologic changes in cell excitability and action potential duration during the acute phase of myocardial ischemia. METHODS: Using an ionic-based theoretical model of the cardiac ventricular cell, the dynamic LRd model, we have simulated the three major component conditions of acute ischemia (elevated [K]o, acidosis and anoxia) at the level of individual ionic currents and ionic concentrations. The conditions were applied individually and in combination to identify ionic mechanisms responsible for reduced excitability at rest potentials, delayed recovery of excitability, and shortened action potential duration. RESULTS: Increased extracellular potassium ([K]o) had the major effect on cell excitability by depolarizing resting membrane potential (Vrest), causing reduction in sodium channel availability. Acidosis caused a [K]o-independent reduction in maximum upstroke velocity, (dVm/dt)max. A transition from sodium-current dominated to calcium-current dominated upstroke occurred, and calcium current alone was able to sustain the upstroke, but only after sodium channels were almost completely (97%) inactivated. Acidic conditions prevented the transition to calcium dominated upstroke by acidic reduction of both sodium and calcium currents. Anoxia, simulated by lowering [ATP]i and activating the APT-dependent potassium current, IK(ATP), was the only process that could decrease action potential duration by more than 50% and reproduce AP shape changes that are observed experimentally. Acidic or anoxic depression of the L-type calcium current could not reproduce the observed action potential shape changes and APD shortening. Delayed recovery of excitability, known as 'post-repolarization refractoriness', was determined by the voltage-dependent kinetics of sodium channel recovery; Vrest depolarization caused by elevated [K]o increased the time constant of (dVm/dt)max recovery from tau = 10.3 ms at [K]o = 4.5 mM to tau = 81.4 ms at [K]o = 12 mM, reflecting major slowing of sodium-channel recovery. Anoxia and acidosis had little affect on tau. CONCLUSIONS: The major conditions of acute ischemia, namely elevated [K]o, acidosis and anoxia, applied at the ionic channel level are sufficient to simulate the major electrical changes associated with ischemia. Depression of membrane excitability and delayed recovery of excitability in the single, unloaded cell are caused by elevated [K]o with additional excitability depression by acidosis. Major changes in action potential duration and shape can only be accounted for by anoxia-dependent opening of IK(ATP).
The original paper reference is cited below:
Electrophysiological effects of acute myocardial ischemia: a theoretical study of altered cell excitability and action potential duration, Robin M. Shaw and Yoram Rudy, 1997, Cardiovascular Research, 35, 256-272. PubMed ID: 9349389